Fanconi anemia pathway
Source: NCI Pathway Interaction Database, through Pathway Commons. Organism: Homo sapiens.
The pairs below are inferred automatically from reactions and complexes. Any citations are for those, not for the pair itself.

Binary relations derived from the pathway's reactions:
- ATR changes the state of FAAP100, FANCB, FANCC, FANCE, FANCF, FANCL, HES1, UBE2T [PMID 9398857, 9742112, 9789045, 10373536, 11050007, 11063725 and 11 more]; FANCA [PMID 9398857, 9742112, 9789045, 10373536, 11050007, 11063725 and 15 more]; FANCD2 [PMID 11239453, 12086603, 12612651, 14988723, 15302935, 15314022 and 16 more]; FANCG [PMID 9398857, 9742112, 9789045, 10373536, 11050007, 11063725 and 12 more]; FANCI [PMID 11239453, 14988723, 15314022, 16943440, 17412408, 17478428 and 8 more].
- Each of ATRIP, RPA1 changes the state of FAAP100, FANCB, FANCC, FANCE, FANCF, FANCL, HES1, UBE2T [PMID 9398857, 9742112, 9789045, 10373536, 11050007, 11063725 and 11 more]; FANCD2, FANCI [PMID 11239453, 14988723, 15314022, 16943440, 17412408, 18931676 and 4 more].
- BHLHE40 changes the state of FAAP100, FANCA, FANCB, FANCC, FANCE, FANCF, FANCG, FANCL, HES1, UBE2T [PMID 16116422, 17289582, 18174376, 20347428, 20347429].
- BRCA1 changes the state of FANCD2 [PMID 11239454, 12354784, 17304220]; FANCI [PMID 17304220]; H2AX [PMID 11673449, 17304220, 19146767, 21875941].
- Each of CENPS, FAAP24, FANCM changes the state of FAAP100, FANCA, FANCB, FANCC, FANCE, FANCF, FANCG, FANCL, HES1 [PMID 16116422, 17289582, 18174376, 20347428, 20347429]; UBE2T [PMID 11239454, 16116422, 16916645, 17289582, 17412408, 17460694 and 10 more].
- CHEK1 changes the state of FAAP100, FANCA, FANCB, FANCC, FANCF, FANCG, FANCL, HES1, UBE2T [PMID 17296736].
- Each of FAAP100, FANCA, FANCB, FANCC, FANCE, FANCF, FANCG, FANCL changes the state of FANCD2, FANCI [PMID 11239453, 11239454, 12093742, 12973351, 15454491, 15502827 and 24 more].
- HES1 changes the state of FANCD2, FANCI [PMID 11239453, 12093742, 12973351, 15454491, 15502827, 15694335 and 13 more].
- Each of HUS1, RAD1, RAD17, RAD9A, RFC2, RFC3, RFC4, RFC5, RPA2, TOPBP1 changes the state of FAAP100, FANCB, FANCC, FANCE, FANCF, FANCL, HES1, UBE2T [PMID 9398857, 9742112, 9789045, 10373536, 11050007, 11063725 and 11 more].
- UBE2T changes the state of FANCD2, FANCI [PMID 11239453, 12093742, 12973351, 15454491, 15502827, 15694335 and 18 more].
- Each of USP1, WDR48 changes the state of FANCD2, FANCI [PMID 11239453, 12093742, 12973351, 15454491, 15502827, 15572677 and 24 more].
- ATM controls phosphorylation of FANCD2 [PMID 12086603, 12447395, 12612651, 14988723, 15302935, 16943440 and 8 more].
- ATR controls phosphorylation of FANCA [PMID 9398857, 9742112, 9789045, 10373536, 11050007, 11063725 and 15 more]; FANCD2 [PMID 11239453, 12086603, 12612651, 14988723, 15302935, 15314022 and 12 more]; FANCG [PMID 18212739]; FANCI [PMID 11239453, 14988723, 15314022, 16943440, 17412408, 17478428 and 4 more].
- Each of ATRIP, HUS1, RAD1, RAD17, RAD9A, RFC2, RFC3, RFC4, RFC5, RPA1, RPA2, TOPBP1 controls phosphorylation of FANCA [PMID 9398857, 9742112, 9789045, 10373536, 11050007, 11063725 and 11 more]; FANCD2, FANCI [PMID 11239453, 14988723, 15314022, 16943440, 17412408, 18931676]; FANCG [PMID 18212739].
- CHEK1 controls phosphorylation of FANCE [PMID 17296736, 18995830].
- Each of MRE11, NBN, RAD50 controls phosphorylation of FANCD2 [PMID 12086603, 12447395].
- Each of BHLHE40, CENPS, FAAP24, FANCM controls transport of FAAP100, FANCA, FANCB, FANCC, FANCE, FANCF, FANCG, FANCL, HES1, UBE2T [PMID 16116422, 17289582, 18174376, 20347428, 20347429].
- Each of FAAP100, FANCA, FANCB, FANCC, FANCE, FANCF, FANCG, FANCL, HES1, UBE2T, USP1, WDR48 controls transport of FANCD2, FANCI [PMID 11239453, 12093742, 12973351, 15454491, 15502827, 15694335 and 13 more].
- Found in complexes with one another: BHLHE40, BLM, CENPS, FAAP100, FAAP24, FANCA, FANCB, FANCC, FANCE, FANCF, FANCG, FANCL, FANCM, HES1, RMI1, TOP3A, UBE2T [PMID 10734115, 12093742, 12724401, 12973351, 14681455, 15082718 and 12 more].
- Found in complexes with one another: BRCA2, FANCD2, FANCG, XRCC3.
- Found in complexes with one another: BLM, BRIP1, RMI1, TOP3A.
- Found in complexes with one another: ATR, ATRIP, HUS1, RAD1, RAD17, RAD9A, RFC2, RFC3, RFC4, RFC5, RPA1, RPA2, TOPBP1 [PMID 1670772, 2833742, 8692848, 9242902, 9430682, 9488738 and 33 more].
- Found in complexes with one another: BRCA2, FANCD2, FANCI, PALB2 [PMID 14681455, 19268590, 19369211, 19609323, 19965384, 24773018 and 4 more].
- Found in complexes with one another: FAN1, FANCD2, FANCI.
- Found in complexes with one another: FANCD2, FANCI, H2AX.
- Found in complexes with one another: ATM, MRE11, NBN, RAD50 [PMID 8756642, 9590181, 9651580, 9705271, 10346816, 10426999 and 26 more].
- Found in complexes with one another: USP1, WDR48 [PMID 18082604, 19075014, 27097374].

Genes (46): ATM, ATR, ATRIP, BHLHE40, BLM, BRCA1, BRCA2, BRIP1, CENPS, CHEK1, FAAP100, FAAP24, FAN1, FANCA, FANCB, FANCC, FANCD2, FANCE, FANCF, FANCG, FANCI, FANCL, FANCM, H2AX, HES1, HUS1, MRE11, NBN, PALB2, RAD1, RAD17, RAD50, RAD9A, RFC2, RFC3, RFC4, RFC5, RMI1, RPA1, RPA2, TOP3A, TOPBP1, UBE2T, USP1, WDR48, XRCC3